Pathway figure: DNA Damage Signaling Assessed in Individual Cells in Relation to the Cell Cycle Phase and Induction of Apoptosis
Paper: DNA Damage Signaling Assessed in Individual Cells in Relation to the Cell Cycle Phase and Induction of Apoptosis. Zbigniew Darzynkiewicz, et al. Crit Rev Clin Lab Sci. ;49(5-6):199-217. PMC3522801, F1
Candidate Homo sapiens genes, from OCR of the figure and alias matching: ATM, BRCA1, RAD50, MRE11, E2F1, H2AX, MDM2, BAX

Caption: Induction of DSB leads to lessening of torsional strain and unwinding of DNA superhelical structure which triggers local decondensation of chromatin and recruits the MRE11, RAD50 and NBS1 proteins (MRN complex), as well as BRCA1 to the DSB site (A, dashed arrows). These events activate ATM which occurs by autophosphorylation of Ser1981 and leads to dissociation of the ATM dimer onto two monomers that have enzymatic activity. Activated ATM is then recruited to the site of the DSB (B, dashed arrow) where it phosphorylates several substrates including NBS1, BRCA1 and SMC1 (C). NBS1 phosphorylation is required for targeting ATM to phosphorylate Chk1 and Chk2. Phosphorylation of SMC1 activates S-phase checkpoints whereas BRCA1 phosphorylation engages this protein in the DSB repair pathway. ATM also phosphorylates E2F1, Chk1, p53, Mdm2, Chk2, and H2AX and several other substrates. Activated p53 (phosphorylated on Ser 15) induces transcription of p21WAF1 and/or Bax genes whose protein products arrest cells in G1 or promote apoptosis, respectively.
